Cbx5: innate immunity interactions
Curated in InnateDB. Organism: Mus musculus.

Dmc1 interacts with Cbx5 (physical association; Dmc1 dna). chromatin immunoprecipitation assay, fibroblast, embryonic fibroblast cell line, PMID 21085687
Paqr6 interacts with Cbx5 (physical association; Paqr6 dna). chromatin immunoprecipitation assay, fibroblast, embryonic fibroblast cell line, PMID 21085687
Rims3 interacts with Cbx5 (physical association; Rims3 dna). chromatin immunoprecipitation assay, fibroblast, embryonic fibroblast cell line, PMID 21085687